Class: G protein-coupled receptor

Ligands:
1. Endogenous: endothelin-3 [EDN3|Edn3|Edn3] (agonist, full agonist; pKd 9.8-11.5; human; PMID 7524189, 8460684, 8904635)
2. Endogenous: endothelin-3 [EDN3|Edn3|Edn3] (agonist, full agonist; pKd 9.9-10.6; rat; PMID 8904635, 1850245)
3. Approved drug: sovateltide (agonist, full agonist, selective; pKi 8.7; human; PMID 1320877, 35328566)
4. Approved drug: ambrisentan (antagonist; pIC50 5.9; human; PMID 15139756)
5. Approved drug: aprocitentan (antagonist; pIC50 6.0; human; PMID 18780830)
6. Approved drug: aprocitentan (antagonist; pA2 5.5; human; PMID 18780830)
7. Approved drug: atrasentan (antagonist; pKi 6.9; human; PMID 8676339)
8. Approved drug: bosentan (antagonist; pKi 7.1; human; PMID 8035319)
9. Approved drug: bosentan (antagonist, family selective; pA2 6.0; rat; PMID 8035319)
10. Approved drug: clazosentan (antagonist; pKi 6.8; human; PMID 9703472)
11. Approved drug: macitentan (antagonist; pIC50 6.4; human; PMID 22862294)
12. BQ 3020 (agonist, full agonist, selective; pKi 9.7; human; PMID 7733918)
13. [125I]BQ3020 (agonist, full agonist; pKd 8.3-10.0; human; PMID 7881728, 8587429, 1472961)
14. [125I]ET-1 (human, mouse, rat) (agonist, full agonist; pKd 9.2-10.0; human; PMID 7620699, 8355464, 7524189, 8460684, 8477528)
15. [125I]IRL1620 (agonist, full agonist; pKd 9.9-10.1; human; PMID 8301559)
16. [125I]IRL1620 (agonist, full agonist; pKd 9.8-10.1; rat; PMID 8301559)
17. [125I][Ala1,3,11,15]ET-1 (agonist, full agonist; pKd 9.7; human; PMID 1472961)
18. [Ala1,3,11,15]ET-1 (agonist, full agonist, selective; pKd 8.7-9.2; human; PMID 1472961)
19. sarafotoxin S6c (agonist, full agonist, selective; pKd 8.8-9.8; human; PMID 8904635, 8587419)
20. sarafotoxin S6c (agonist, full agonist; pKd 10.2-10.8; rat; PMID 8904635, 1850245)
21. A-182086 (antagonist; pKi 8.9; human; PMID 12193066)
22. A192621 (antagonist, selective; pKd 8.1; human; PMID 10479298)
23. BMS-193884 (antagonist; pKi 4.7; human; PMID 10956219)
24. BQ788 (antagonist; pKd 7.5; rat; PMID 8904635)
25. BQ788 (antagonist, selective; pKd 7.9-8.0; human; PMID 8904635)
26. IRL 2500 (antagonist, selective; pKd 7.2; human; PMID 8904635)
27. K-8794 (antagonist, selective; pIC50 8.2; human; PMID 28805809)
28. RES7011 (antagonist; pIC50 8.0; human; PMID 8183252)
29. Ro 46-8443 (antagonist, selective; pIC50 7.2; human; PMID 8612786)
30. SB209670 (antagonist; pKB 9.4; rat; PMID 8201588)
31. TAK 044 (antagonist; pA2 8.4; rat; PMID 7780649)

Rank order of potency: endothelin-1 = endothelin-2, endothelin-3 (Human)
Rank order of potency: endothelin-1 = endothelin-2, endothelin-3 (Mouse)
Rank order of potency: endothelin-1 = endothelin-2, endothelin-3 (Rat)

Target: ETB receptor
Family: Endothelin receptors
Genes: human EDNRB; mouse Ednrb; rat Ednrb